# uncharacterized protein
KEGG ortholog K07159

Functional classification:
- KEGG Orthology (KO) > Not Included in Pathway or Brite > Poorly characterized > Function unknown

Cross-references:
- COG: COG2047
